neoagarohexaose (cpd23873) in ModelSEED biochemistry

formula C36H56O28, charge 0, mass 936.0; SMILES OC[C@H]1O[C@@H](O)[C@H](O)[C@@H](O[C@@H]2O[C@H]3CO[C@@H]([C@@H]2O)[C@@H]3O[C@@H]2O[C@H](CO)[C@H](O)[C@H](O[C@@H]3O[C@H]4CO[C@@H]([C@@H]3O)[C@@H]4O[C@@H]3O[C@H](CO)[C@H](O)[C@H](O[C@@H]4O[C@H]5CO[C@@H]([C@@H]4O)[C@@H]5O)[C@H]3O)[C@H]2O)[C@H]1O; InChIKey LOMHJQQPLUAPJB-AOGJQIKSSA-N

MetaCyc CPD-13436

Formed in:
- H2O [inside] + ATP [inside] + neoagarohexaose [outside] => ADP [inside] + Phosphate [inside] + H+ [inside] + neoagarohexaose [inside] (rxn18533, EC 3.6.3.18)
- H2O + Agaroses <=> neoagarotetraose + neoagarohexaose (rxn22891, EC 3.2.1.81)
Consumed in:
- H2O + neoagarohexaose <=> 3,6-anhydro-alpha-L-galactopyranose + agaropentaose (rxn22898, EC 3.2.1.159)